CLEAR Network (part 2 of 2)
Rostock disease maps (immune cells, liver, lysosome). Organism: Homo sapiens.

177. GLB1 activates degradation of glycosaminoglycans [Phagocyte] (PMID 21752829)
178. GLB1 activates sphingolipid catabolic process [Phagocyte] (PMID 21752829)
179. GNS mRNA [Phagocyte nucleus] => GNS (translation)
180. GNS activates degradation of glycosaminoglycans [Phagocyte] (PMID 21752829)
181. GALNS mRNA [Phagocyte nucleus] => GALNS (translation)
182. GALNS activates degradation of glycosaminoglycans [Phagocyte] (PMID 21752829)
183. HEXA mRNA [Phagocyte nucleus] => HEXA (translation)
184. HEXA activates aminosugar metabolism [Phagocyte] (PMID 21752829)
185. HEXA activates degradation of glycosaminoglycans [Phagocyte] (PMID 21752829)
186. GAA mRNA [Phagocyte nucleus] => GAA (translation)
187. GAA activates sucrose metabolism [Phagocyte] (PMID 21752829)
188. GUSB mRNA [Phagocyte nucleus] => GUSB (translation)
189. GUSB activates sucrose metabolism [Phagocyte] (PMID 21752829)
190. GUSB activates degradation of glycosaminoglycans [Phagocyte] (PMID 21752829)
191. GLA mRNA [Phagocyte nucleus] => GLA (translation)
192. GLA activates sphingolipid catabolic process [Phagocyte] (PMID 21752829)
193. ASAH1 mRNA [Phagocyte nucleus] => ASAH1 (translation)
194. ASAH1 activates sphingolipid catabolic process [Phagocyte] (PMID 21752829)
195. CTSF mRNA [Phagocyte nucleus] => CTSF (translation)
196. CTSD mRNA [Phagocyte nucleus] => CTSD (translation)
197. CTSD activates protein catabolic process [Phagocyte] (PMID 27333034)
198. CTSB mRNA [Phagocyte nucleus] => CTSB (translation)
199. CTSB activates antigen processing [Phagocyte] (PMID 21752829)
200. CTSB activates protein catabolic process [Phagocyte] (PMID 12220505)
201. CTSA mRNA [Phagocyte nucleus] => CTSA (translation)
202. CTSA activates protein catabolic process [Phagocyte]
203. SCPEP1 mRNA [Phagocyte nucleus] => SCPEP1 (translation)
204. SCPEP1 activates protein catabolic process [Phagocyte] (PMID 28234994)
205. TPP1 mRNA [Phagocyte nucleus] => TPP1 (translation)
206. TPP1 activates protein catabolic process [Phagocyte]
207. NEU1 mRNA [Phagocyte nucleus] => NEU1 (translation)
208. NEU1 activates degradation of glycans [Phagocyte] (PMID 21752829)
209. NEU1 activates sphingolipid catabolic process [Phagocyte] (PMID 21752829)
210. GBA mRNA [Phagocyte nucleus] => GBA (translation)
211. GBA activates degradation of glycans [Phagocyte] (PMID 21752829)
212. GBA activates sphingolipid catabolic process [Phagocyte] (PMID 21752829)
213. HEXB mRNA [Phagocyte nucleus] => HEXB (translation)
214. HEXB activates degradation of glycans [Phagocyte] (PMID 21752829)
215. HEXB activates aminosugar metabolism [Phagocyte] (PMID 21752829)
216. HEXB activates degradation of glycosaminoglycans [Phagocyte] (PMID 21752829)
217. IFI30 mRNA [Phagocyte nucleus] => IFI30 (translation)
218. IFI30 activates antigen processing [Phagocyte]
219. IFI30 activates protein unfolding [Phagocyte]
220. PLBD2 mRNA [Phagocyte nucleus] => PLBD2 (translation)
221. PLBD2 activates lipid catabolic process [Phagocyte] (PMID 35971078)
222. v-atpase (ATP6V0A1 mRNA:ATP6V0B mRNA:ATP6V0D1 mRNA:ATP6V0D2 mRNA:ATP6V0E1 mRNA:ATP6V1A mRNA:ATP6V1B2 mRNA:ATP6V1C1 mRNA:ATP6V1D mRNA:ATP6V1E1 mRNA:ATP6V1G1 mRNA:ATP6V1H mRNA:ATP6V0C mRNA) {famil} [Phagocyte nucleus] => v-atpase (ATP6V0A1:ATP6V0C:ATP6V0D1:ATP6V0D2:ATP6V0E1:ATP6V1A:ATP6V1B2:ATP6V1C1:ATP6V1D:ATP6V1E1:ATP6V1G1:ATP6V1H:ATP6V0B) {family} (translation)
223. v-atpase (ATP6V0A1:ATP6V0C:ATP6V0D1:ATP6V0D2:ATP6V0E1:ATP6V1A:ATP6V1B2:ATP6V1C1:ATP6V1D:ATP6V1E1:ATP6V1G1:ATP6V1H:ATP6V0B) {family} activates lysosomal lumen acidification [Phagocyte] (PMID 21752829)
224. v-atpase (ATP6V0A1:ATP6V0C:ATP6V0D1:ATP6V0D2:ATP6V0E1:ATP6V1A:ATP6V1B2:ATP6V1C1:ATP6V1D:ATP6V1E1:ATP6V1G1:ATP6V1H:ATP6V0B) {family} => v-atpase (ATP6V0A1:ATP6V0A2:ATP6V0A4:ATP6V0B:ATP6V0C:ATP6V0D1:ATP6V0D2:ATP6V0E1:ATP6V0E2:ATP6V1A:ATP6V1B1:ATP6V1B2:ATP6V1C1:ATP6V1C2:ATP6V1D:ATP6V1E1:ATP6V1E2:ATP6V1F:ATP6V1G1:ATP6V1G2:ATP6V1G3:ATP6V1H) [Phagocyte Lysosome] (transport)
225. v-atpase (ATP6V0A1:ATP6V0A2:ATP6V0A4:ATP6V0B:ATP6V0C:ATP6V0D1:ATP6V0D2:ATP6V0E1:ATP6V0E2:ATP6V1A:ATP6V1B1:ATP6V1B2:ATP6V1C1:ATP6V1C2:ATP6V1D:ATP6V1E1:ATP6V1E2:ATP6V1F:ATP6V1G1:ATP6V1G2:ATP6V1G3:ATP6V1H) [Phagocyte Lysosome] activates lamtor (LAMTOR2:LAMTOR3:LAMTOR4:LAMTOR5:LAMTOR1) [Phagocyte Lysosome] (PMID 22053050)
226. rraga/b (RRAGA {GDP bound}:RRAGB {GDP bound}) {family} [Phagocyte] => rraga/b (RRAGA {GTP bound}:RRAGB {GTP bound}) {family, active} [Phagocyte Lysosome] (transport; catalysed by lamtor (LAMTOR2:LAMTOR3:LAMTOR4:LAMTOR5:LAMTOR1) [Phagocyte Lysosome]; PMID 22576015)
227. mtorc1 complex (AKT1S1:MLST8:MTOR:RPTOR) [Phagocyte] => mtorc1 complex (AKT1S1:MLST8:MTOR:RPTOR) {active} [Phagocyte Lysosome] (transport; catalysed by RHEB [Phagocyte Lysosome], alcoholism [Phagocyte], rraga/b (RRAGA {GTP bound}:RRAGB {GTP bound}) {family, active} [Phagocyte Lysosome] and rragc/d (RRAGC {GDP bound}:RRAGD {GDP bound}) {family, active} [Phagocyte Lysosome]; inhibited by ampk (PRKAG1:PRKAB1:PRKAA1 {phosphorylated}) [Phagocyte]; PMID 27252382, 23863162, 19114033, 29764979, 22343943, 32753672)
228. MCOLN1 {active} [Phagocyte Lysosome] => MCOLN1 {active} [Phagocyte Lysosome] (inhibited by mtorc1 complex (AKT1S1:MLST8:MTOR:RPTOR) {active} [Phagocyte Lysosome]; catalysed by response to starvation [Phagocyte Lysosome], response to activity [Phagocyte Lysosome], trehalose [Phagocyte nucleus]; PMID 33562649, 21889421, 32989250, 30335591, 29460684)
229. mtorc1 complex (AKT1S1:MLST8:MTOR:RPTOR) {active} [Phagocyte Lysosome] => mtorc1 complex (AKT1S1:MLST8:MTOR:RPTOR) [Phagocyte] (transport; possibly inhibited by ampk (PRKAG1:PRKAB1:PRKAA1 {phosphorylated}) [Phagocyte]; AMPK inactivates mTORC1 via ULK1 by phosphorylating RPTOR (); PMID 27252382, 18439900)
230. MITF {active} [Phagocyte] => MITF {phosphorylated} [Phagocyte] (catalysed by mtorc1 complex (AKT1S1:MLST8:MTOR:RPTOR) {active} [Phagocyte Lysosome], GSK3B [Phagocyte], neoplasie [Phagocyte]; possibly catalysed by response to starvation [Phagocyte Lysosome]; PMID 30290719, 30711516)
231. mtorc1 complex (AKT1S1:MLST8:MTOR:RPTOR) {active} [Phagocyte Lysosome] inhibits ampk (PRKAG1:PRKAB1:PRKAA1 {phosphorylated}) [Phagocyte] (inhibiting phosphorylation; PMID 33981707)
232. ca2+ [Phagocyte Lysosome] => ca2+ [Phagocyte] (transport; catalysed by MCOLN1 {active} [Phagocyte Lysosome]; PMID 28011087)
233. ca2+ [Phagocyte] activates PPP3CC [Phagocyte] (PMID 29460684)
234. ca2+ [Phagocyte] activates PPP3CC [Phagocyte] (PMID 35166693)
235. ca2+ [Phagocyte] activates KCNIP3 [Phagocyte] (PMID 30272559)
236. KCNIP3 [Phagocyte] inhibits MID1 [Phagocyte] (PMID 22563308)
237. MID1 [Phagocyte] inhibits PPP2CA [Phagocyte] (PMID 29450633)
238. MITF {phosphorylated} [Phagocyte] => MITF {active} [Phagocyte] (PMID 24821427)
239. MITF {active} [Phagocyte] => MITF [Phagocyte nucleus] (transport; PMID 30290719)
240. MITF [Phagocyte nucleus] => binding to clear box element [Phagocyte nucleus] (PMID 30705290)
241. ampk (PRKAG1:PRKAB1:PRKAA1 {phosphorylated}) [Phagocyte] activates TSC1:TSC2 [Phagocyte] (AMPK activates TSC1/TSC2 complex by phosphorylation of TSC2 on Thr1227 and Ser1345 in metabolic stress (); PMID 21258412)
242. TSC1:TSC2 [Phagocyte] inhibits RHEB [Phagocyte Lysosome] (TSC1/TSC2; complex acts as a GTPase activator on RHEB; PMID 29236692)
243. CLCN7 mRNA [Phagocyte nucleus] => CLCN7 (translation)
244. CLCN7 activates lysosomal lumen acidification [Phagocyte] (PMID 31155284)
245. MCOLN1 mRNA [Phagocyte nucleus] => MCOLN1 (translation)
246. MCOLN1 activates calcium ion regulated lysosome exocytosis [Phagocyte] (PMID 21752829)
247. SLC36A1 mRNA [Phagocyte nucleus] => SLC36A1 (translation)
248. SLC36A1 activates lysosome morphology [Phagocyte] (PMID 21752829)
249. CLN3 mRNA [Phagocyte nucleus] => CLN3 (translation)
250. CLN3 activates lysosome morphology [Phagocyte] (PMID 21752829)
251. CLN3 activates lysosomal lumen acidification [Phagocyte] (PMID 11722572)
252. CLN3 activates golgi to lysosome transport [Phagocyte] (PMID 18817525)
253. GLMP mRNA [Phagocyte nucleus] => GLMP (translation)
254. GLMP activates lysosome morphology [Phagocyte] (PMID 32959924)
255. CD63 mRNA [Phagocyte nucleus] => CD63 (translation)
256. CD63 activates lysosome morphology [Phagocyte] (PMID 1993697)
257. PIP4P1 mRNA [Phagocyte nucleus] => PIP4P1 (translation)
258. PIP4P1 activates lysosome morphology [Phagocyte] (PMID 29644770)
259. PIP4P1 activates activation of mtorc1 [Phagocyte] (PMID 29644770)
260. PIP4P1 activates lysosome localization [Phagocyte] (PMID 29146937)
261. CTNS mRNA [Phagocyte nucleus] => CTNS (translation)
262. CTNS inhibits cystinosis [Phagocyte] (PMID 29123071)
263. TRPM1 mRNA [Phagocyte nucleus] => TRPM1 (translation)
264. TRPM1 => TRPM1 [Phagocyte Lysosome] (transport)
265. TRPM1 [Phagocyte Lysosome] => TRPM1 [Phagocyte Lysosome] (possibly catalysed by response to starvation [Phagocyte Lysosome]; indirect stimulation of TRMP1 by starvation via MITF/TFEB stimulation of TRMP1 expression; PMID 22897572, 31985829)
266. ca2+ [Phagocyte Lysosome] => ca2+ [Phagocyte] (transport; catalysed by TRPM1 [Phagocyte Lysosome]; PMID 19587221)
267. VPS18 mRNA [Phagocyte nucleus] => VPS18 (translation)
268. VPS18 activates autophagosome-lysosome fusion [Phagocyte] (PMID 25783203)
269. VPS18 activates endosome to lysosome transport [Phagocyte] (PMID 25783203)
270. VPS18 activates lysosome organization [Phagocyte] (PMID 18799622)
271. TFEB mRNA [Phagocyte nucleus] => TFEB {active} [Phagocyte nucleus] (translation)
272. growth factor => GHR [Phagocyte] (PMID 17915332)
273. GHR [Phagocyte] => RAS [Phagocyte] (PMID 17915332)
274. GHR [Phagocyte] activates AKT [Phagocyte] (PMID 17915332)
275. RAS [Phagocyte] => mapk1/3 (MAPK1:MAPK3) {family} [Phagocyte] (PMID 17915332)
276. mapk1/3 (MAPK1:MAPK3) {family} [Phagocyte] inhibits TSC1:TSC2 [Phagocyte] (Phosphorylation of TSC2 by ERK results in dissociation of the complex; PMID 21258412)
277. mapk1/3 (MAPK1:MAPK3) {family} [Phagocyte] activates TSC1:TSC2 [Phagocyte] (PMID 27551480)
278. AKT [Phagocyte] => AKT {phosphorylated, active} [Phagocyte] (catalysed by TLR2 [Phagocyte]; PMID 24128895)
279. AKT {phosphorylated, active} [Phagocyte] inhibits TSC1:TSC2 [Phagocyte] (phosphorylation of TSC2 by AKT results in dissociation of the complex; PMID 21258412)
280. inflammatory response activates TNF (PMID 10891884)
281. TNF => TNFRSF1A [Phagocyte] (PMID 10891884)
282. TNFRSF1A [Phagocyte] activates IKBK [Phagocyte] (PMID 23091055)
283. IKBK [Phagocyte] inhibits mapk1/3 (MAPK1:MAPK3) {family} [Phagocyte] (PMID 32671059)
284. dna damage activates TP53 [Phagocyte] (PMID 30255744)
285. TP53 [Phagocyte] activates ampk (PRKAG1:PRKAB1:PRKAA1 {phosphorylated}) [Phagocyte] (p53 upregulates expression of subunit AMPK beta; PMID 17409411)
286. FGF21 => FGFR1 [Phagocyte] (catalysed by response to starvation; PMID 27678528, 32042044)
287. FGFR1 [Phagocyte] => PLCG1 [Phagocyte] (PMID 28089565)
288. FGFR1 [Phagocyte] activates STK11 [Phagocyte] (PMID 27678528)
289. FGFR1 [Phagocyte] may activate PPARA [Phagocyte nucleus] (indirect positive influence via PKA and JMJD3. .; PMID 32042044)
290. ITPR1 {active} [Phagocyte ER] => ITPR1 {active} [Phagocyte ER] (catalysed by EIF2AK3 [Phagocyte ER], PLCG1 [Phagocyte]; PMID 35166693, 28319095, 28089565)
291. ca2+ [Phagocyte ER] => ca2+ [Phagocyte] (transport; catalysed by ITPR1 {active} [Phagocyte ER]; PMID 27108797)
292. ampk (PRKAG1:PRKAB1:PRKAA1) [Phagocyte] => ampk (PRKAG1:PRKAB1:PRKAA1 {phosphorylated}) [Phagocyte] (catalysed by STK11 [Phagocyte]; PMID 33404280, 21258412)
293. FGF21 gene [Phagocyte nucleus] => FGF21 mRNA [Phagocyte nucleus] (transcription; possibly catalysed by PPARA [Phagocyte nucleus]; PMID 32042044)
294. FGF21 mRNA [Phagocyte nucleus] => FGF21 [Phagocyte] (translation)
295. FGF21 [Phagocyte] => FGF21 (transport; PMID 32042044)
296. gator1 (DEPDC5:NPRL2:NPRL3) [Phagocyte] => gator1 (DEPDC5:NPRL2:NPRL3) {active} [Phagocyte Lysosome] (transport; catalysed by kicstor (KPTN:ITFG2:KICS2:SZT2) [Phagocyte]; PMID 28199306)
297. gator1 (DEPDC5:NPRL2:NPRL3) {active} [Phagocyte Lysosome] inhibits rraga/b (RRAGA {GTP bound}:RRAGB {GTP bound}) {family, active} [Phagocyte Lysosome] (PMID 23723238)
298. gator1 (DEPDC5:NPRL2:NPRL3) {active} [Phagocyte Lysosome] + BMT2 [Phagocyte] => BMT2:GATOR1 [Phagocyte] (association; inhibited by sam [Phagocyte]; catalysed by depletion of amino acids [Phagocyte]; PMID 29123071)
299. sam [Phagocyte] inhibits BMT2 [Phagocyte] (PMID 29123071)
300. BMT2 [Phagocyte] inhibits gator2 (WDR24:MIOS:WDR59:SEH1L:SEC13) [Phagocyte Lysosome] (PMID 29236692)
301. gator2 (WDR24:MIOS:WDR59:SEH1L:SEC13) [Phagocyte Lysosome] inhibits gator1 (DEPDC5:NPRL2:NPRL3) {active} [Phagocyte Lysosome] (PMID 23723238)
302. response to er stress [Phagocyte ER] activates EIF2AK3 [Phagocyte ER] (PMID 19114033)
303. response to hypoxia [Phagocyte] activates DDIT4 [Phagocyte] (PMID 19114033)
304. response to hypoxia [Phagocyte] activates BNIP3 [Phagocyte] (PMID 17928295)
305. response to hypoxia [Phagocyte] activates PML [Phagocyte] (PMID 16915281)
306. DDIT4 [Phagocyte] activates TSC1:TSC2 [Phagocyte] (PMID 19114033)
307. BNIP3 [Phagocyte] inhibits RHEB [Phagocyte Lysosome] (PMID 17928295)
308. PML [Phagocyte] inhibits RHEB [Phagocyte Lysosome] (PMID 16915281)
309. arginine [Phagocyte] inhibits Castor1 [Phagocyte] (PMID 26972053)
310. arginine [Phagocyte] activates v-atpase (ATP6V0A1:ATP6V0A2:ATP6V0A4:ATP6V0B:ATP6V0C:ATP6V0D1:ATP6V0D2:ATP6V0E1:ATP6V0E2:ATP6V1A:ATP6V1B1:ATP6V1B2:ATP6V1C1:ATP6V1C2:ATP6V1D:ATP6V1E1:ATP6V1E2:ATP6V1F:ATP6V1G1:ATP6V1G2:ATP6V1G3:ATP6V1H) [Phagocyte Lysosome] (PMID 22053050)
311. Castor1 [Phagocyte] inhibits gator2 (WDR24:MIOS:WDR59:SEH1L:SEC13) [Phagocyte Lysosome] (PMID 26972053)
312. leucine [Phagocyte] inhibits SESN2 [Phagocyte] (PMID 26449471)
313. SESN2 [Phagocyte] inhibits gator2 (WDR24:MIOS:WDR59:SEH1L:SEC13) [Phagocyte Lysosome] (PMID 26449471)
314. depletion of amino acids [Phagocyte] inhibits gator2 (WDR24:MIOS:WDR59:SEH1L:SEC13) [Phagocyte Lysosome] (PMID 35831510)
315. depletion of amino acids [Phagocyte] inhibits RHEB [Phagocyte Lysosome] (PMID 23863162)
316. depletion of amino acids [Phagocyte] inhibits v-atpase (ATP6V0A1:ATP6V0A2:ATP6V0A4:ATP6V0B:ATP6V0C:ATP6V0D1:ATP6V0D2:ATP6V0E1:ATP6V0E2:ATP6V1A:ATP6V1B1:ATP6V1B2:ATP6V1C1:ATP6V1C2:ATP6V1D:ATP6V1E1:ATP6V1E2:ATP6V1F:ATP6V1G1:ATP6V1G2:ATP6V1G3:ATP6V1H) [Phagocyte Lysosome] (PMID 22053050)
317. energy depletion [Phagocyte] activates STK11 [Phagocyte] (PMID 21258412)
318. crocretin [Phagocyte] activates STK11 [Phagocyte] (PMID 33404280)
319. rragc/d (RRAGC {GTP bound}:RRAGD {GTP bound}) {family} [Phagocyte] => rragc/d (RRAGC {GDP bound}:RRAGD {GDP bound}) {family, active} [Phagocyte Lysosome] (transport; catalysed by FLCN:FNIP1 [Phagocyte]; PMID 33981707)
320. response to starvation [Phagocyte Lysosome] activates PRKCD [Phagocyte] (starvation increases PKC expression; PMID 9935181)
321. response to starvation [Phagocyte Lysosome] inhibits NR1H4 [Phagocyte nucleus] (PMID 25383523)
322. PRKCD [Phagocyte] inhibits GSK3B [Phagocyte] (inhibits GSK3B by phosphorylation; PMID 27617930)
323. PRKCD [Phagocyte] activates p38 mapk alpha & beta (MAPK11:MAPK14) [Phagocyte] (PMID 27617930)
324. PRKCD [Phagocyte] activates MAPK9 [Phagocyte] (PMID 27617930)
325. GSK3B [Phagocyte] activates TSC1:TSC2 [Phagocyte] (PMID 21258412)
326. CREB:CRTC2 [Phagocyte nucleus] => CREB [Phagocyte nucleus] + CRTC2 [Phagocyte nucleus] (dissociation; catalysed by NR1H4 [Phagocyte nucleus]; PMID 25383523, 33794741)
327. CREB [Phagocyte nucleus] + CRTC2 [Phagocyte nucleus] => CREB:CRTC2 [Phagocyte nucleus] (association; PMID 33794741)
328. aminoacids [Phagocyte] activates SLC38A9 [Phagocyte Lysosome] (PMID 25567906)
329. aminoacids [Phagocyte] activates v-atpase (ATP6V0A1:ATP6V0A2:ATP6V0A4:ATP6V0B:ATP6V0C:ATP6V0D1:ATP6V0D2:ATP6V0E1:ATP6V0E2:ATP6V1A:ATP6V1B1:ATP6V1B2:ATP6V1C1:ATP6V1C2:ATP6V1D:ATP6V1E1:ATP6V1E2:ATP6V1F:ATP6V1G1:ATP6V1G2:ATP6V1G3:ATP6V1H) [Phagocyte Lysosome] (PMID 22053050)
330. aminoacids [Phagocyte] activates FLCN:FNIP1 [Phagocyte] (PMID 31672913)
331. SLC38A9 [Phagocyte Lysosome] activates rraga/b (RRAGA {GTP bound}:RRAGB {GTP bound}) {family, active} [Phagocyte Lysosome] (SLC38A9 functions upstream of the Rag GTPases and is an excellent candidate for being an arginine sensor for the mTORC1 pathway.; PMID 25567906)
332. SLC38A9 [Phagocyte Lysosome] activates FLCN:FNIP1 [Phagocyte] (SLC38A9 functions upstream of the Rag GTPases and is an excellent candidate for being an arginine sensor for the mTORC1 pathway.; PMID 33981707)
333. FLCN [Phagocyte] + FNIP1 [Phagocyte] => FLCN:FNIP1 [Phagocyte] (association; PMID 33981707)
334. miR128 [Phagocyte] inhibits TFEB {active} [Phagocyte] (PMID 34356609)
335. sa-49 [Phagocyte] activates PRKCD [Phagocyte] (PMID 30711516)
336. PINK1 [Phagocyte Mitochondrium] => PINK1 {phosphorylated, active} [Phagocyte Mitochondrium] (catalysed by mitochondrial damage [Phagocyte Mitochondrium]; mitochondrial damage results in accumulation and autophosphorylation of PINK1 which activates PRKN, resulting in ubiquitination of mitochondrial proteins. Resulting in autophagy.; PMID 26509433)
337. PINK1 {phosphorylated, active} [Phagocyte Mitochondrium] activates PRKN [Phagocyte Mitochondrium] (PMID 26509433)
338. PRKN [Phagocyte Mitochondrium] activates mitophagy [Phagocyte Mitochondrium] (mitophagy somehow induces TFEB; PMID 26509433, 33168089)
339. response to nutrient [Phagocyte nucleus] activates NR1H4 [Phagocyte nucleus] (PMID 33794741)
340. CLEAR genes (WDR45:VPS35:VPS33A:VPS11:VPS26A:VPS8:UVRAG:STK4:RRAGC:RAB7A:PRKAG2:NRBF2:HIF1A:BECN1:SUMF1:HPS5:HPS3:HPS1:BLOC1S3:BLOC1S1:M6PR:IGF2R:GNPTG:NAGPA:CTNS:CD63:LAMP1:GLMP:CLN3:SLC36A1:CLCN7:PLBD2:IFI30:HEXB:GBA:NEU1:TPP1:SCPEP1:CTSA:CTSB:PSAP:GALNS:GNS:GLB1:NAGLU:SGSH:VPS18:HEXA:GAA:GUSB:GLA:ASAH1:CTSF:CTSD:PIP4P1:GABARAp:MCOLN1:TRPM1:v-atpase (ATP6V0A1:ATP6V0C:ATP6V0D1:ATP6V0D2:ATP6V0E1:ATP6V1A:ATP6V1B2:ATP6V1C1:ATP6V1D:ATP6V1E1:ATP6V1G1:ATP6V1H:ATP6V0B) {family}) {family} [Phagocyte] activates lysosome CLEAR network [Phagocyte]

Genes: WDR45, VPS35, VPS33A, VPS11, VPS26A, VPS8, UVRAG, STK4, RRAGC, RAB7A, PRKAG2, NRBF2, HIF1A, BECN1, SUMF1, HPS5, HPS3, HPS1, BLOC1S3, BLOC1S1, M6PR, IGF2R, GNPTG, NAGPA, CTNS, CD63, LAMP1, GLMP, CLN3, SLC36A1, CLCN7, PLBD2, IFI30, HEXB, GBA1, NEU1, TPP1, SCPEP1, CTSA, CTSB, PSAP, GALNS, GNS, GLB1, NAGLU, SGSH, VPS18, HEXA, GAA, GUSB, GLA, ASAH1, CTSF, CTSD, PIP4P1, MCOLN1, TRPM1, ATP6V0A1, TFEB, CREB1, CRTC2, TFE3, TSC1, TSC2, LAMTOR2, LAMTOR3, LAMTOR4, LAMTOR5, LAMTOR1, WDR24, MIOS, WDR59, SEH1L, SEC13, KPTN, ITFG2, KICS2, SZT2, SAMTOR, MAPK1, MAPK3, ATP6V0C, ATP6V0D1, ATP6V0D2, ATP6V0E1, ATP6V1A, ATP6V1B2, ATP6V1C1, ATP6V1D, ATP6V1E1, ATP6V1G1, ATP6V1H, FLCN, FNIP1, RRAGA, RRAGB, RRAGD, MAPK11, MAPK14, PRKAG1, PRKAB1, PRKAA1, ATP6V0B, ATP6V0A2, ATP6V0A4, ATP6V0E2, ATP6V1B1, ATP6V1C2, ATP6V1E2, ATP6V1F, ATP6V1G2, ATP6V1G3, AKT1S1, MLST8, MTOR, RPTOR, DEPDC5, NPRL2, NPRL3, RHEB, MAP4K3, KCNIP3, PPP2CA, PRKCD, PPP3CC, PRKN, STK11, TP53, GHR, AKT1, TLR2, TNFRSF1A, TNF, PLCG1, FGF21, TNFSF11, PRKCB, DDIT4, BNIP3, PML, EIF2AK3, MAPK9, NR1H4, GSK3B, PPARGC1A, SLC38A9, SESN2, PINK1, FGFR1, TNFRSF11A, ZKSCAN3, GABARAP, PPARA, STUB1, MID1, MITF, MIR211, ITPR1

Small molecules and drugs: genistein, crocretin, sam, arginine, leucine, ca2+

Outcomes and processes: response to starvation, response to activity, response to hypoxia, alcoholism, depletion of amino acids, neoplasie, response to er stress, energy depletion, inflammatory response, mitophagy, mitochondrial damage, binding to clear box element, lipolysis, neurodegenerative disorder, lysosomal storage disease, alcoholic liver disease, bone resorption, tumorprogression, dna binding sites in the atg gene promotors, mapk cascade, autophagosome assembly, autophagosome maturation, regulation of macroautophagy, autophagosome-lysosome fusion, endosome to lysosome transport, protein targeting to lysosome, lysosome organization, cystinosis, golgi to lysosome transport, lysosomal lumen acidification, lipid catabolic process, protein unfolding, calcium ion regulated lysosome exocytosis, activation of mtorc1, lysosome localization, regulation of lysosome size, antigen processing, sphingolipid catabolic process, aminosugar metabolism, sucrose metabolism, degradation of glycans, lysosome morphology, degradation of glycosaminoglycans, lysosome biogenesis, lysosome CLEAR network, protein catabolic process, autophagy, dna damage, response to nutrient